Reaction: GalNAc-beta1->3GlcNAc-beta1->4Man-6P-alpha-4-methylumbelliferone (MNXM1137297) + ADP (MNXM40333) = GalNAc-beta1->3GlcNAc-beta1->4Man-alpha-4-methylumbelliferone (MNXM1137298) + ATP (MNXM3)
Not balanced or not checked.
Compounds:
- GalNAc-beta1->3GlcNAc-beta1->4Man-6P-alpha-4-methylumbelliferone (MNXM1137297; sabiorkM:31631)
- ADP (MNXM40333; chebi:456216), C10H12N5O10P2, charge -3, SMILES NC1=NC=NC2=C1N=CN2[C@@H]1O[C@H](COP(=O)([O-])OP(=O)([O-])[O-])[C@@H](O)[C@H]1O
- GalNAc-beta1->3GlcNAc-beta1->4Man-alpha-4-methylumbelliferone (MNXM1137298; sabiorkM:31632)
- ATP (MNXM3; chebi:30616), C10H12N5O13P3, charge -4, SMILES NC1=NC=NC2=C1N=CN2[C@@H]1O[C@H](COP(=O)([O-])OP(=O)([O-])OP(=O)([O-])[O-])[C@@H](O)[C@H]1O

The same reaction in each source database:
- SABIO-RK: ATP + GalNAc-beta1->3GlcNAc-beta1->4Man-alpha-4-methylumbelliferone = ADP + GalNAc-beta1->3GlcNAc-beta1->4Man-6P-alpha-4-methylumbelliferone

Names: glycoprotein-mannosyl O(6)-kinase
EC numbers: 2.7.1.183 (glycoprotein-mannosyl O(6)-kinase)
Source identifiers: SABIO-RK 15511
MetaNetX MNXR194945
